Organism: Homo sapiens
EC: 3.2.2.6
Specific function: May regulate secretion and presynaptic differentiation through inhibition of the activity of N-type voltage-gated calcium channel (PubMed:12783849). May activate the MAP kinase JNK (PubMed:15123616). Plays a role in neurite outgrowth (By similarity). During dendritic spine formation can bidirectionally induce pre- and post-synaptic differentiation of neurons by trans-synaptically binding to PTPRD (By similarity).
Domains: ig (PF00047), TIR (PF01582), Ig_6 (PF18452)

Gene Ontology:
Biological process: signal transduction; cellular response to cytokine stimulus; positive regulation of dendrite morphogenesis; heterophilic cell-cell adhesion; presynaptic membrane assembly; regulation of postsynapse organization; regulation of neuron projection development; negative regulation of exocytosis; trans-synaptic signaling by trans-synaptic complex; positive regulation of synapse assembly; neuron differentiation; regulation of presynapse assembly
Cellular component: glutamatergic synapse; dendrite; integral to membrane; cytoplasm; plasma membrane; axon; cell surface; postsynaptic membrane
Molecular function: receptor binding; NAD(P)+ nucleosidase activity; NAD+ nucleotidase, cyclic ADP-ribose generating

References:
PMID 15489334, PMID 15772651, PMID 12777533, PMID 12783849, PMID 10882729, PMID 10757639, PMID 10471494, PMID 16470793, PMID 18801879, PMID 15123616

Protein: Interleukin-1 receptor accessory protein-like 1 (gene IL1RAPL1, UniProt Q9NZN1, HMDBP12406); also called IL-1-RAPL-1, IL-1RAPL-1, IL1RAPL-1, Oligophrenin-4, Three immunoglobulin domain-containing IL-1 receptor-related 2, X-linked interleukin-1 receptor accessory protein-like 1, TIGIRR-2